Pathway figure: Proteolytic processing of the amyloid precursor protein (APP) and Notch
Paper: Neprilysin and Aβ Clearance: Impact of the APP Intracellular Domain in NEP Regulation and Implications in Alzheimer’s Disease. Marcus O. W. Grimm, et al. Front Aging Neurosci. 2013;5:98. PMC3870290, Figure 1
Candidate Homo sapiens genes, from OCR of the figure and alias matching: APP, BACE1, IDE

Caption: Proteolytic processing of the amyloid precursor protein (APP) and Notch. APP processing: in the amyloidogenic processing pathway, APP is cleaved by the β-secretase BACE1 generating C99 which is further cleaved to the Amyloid-β peptide (Aβ). The non-amyloidogenic processing pathway is initiated by α-secretase cleavage of APP within the Aβ domain, thus precluding the generation of Aβ. α- and β-secretase cleavage releases the soluble forms of APP, sAPPα, and sAPPβ, respectively, into the extracellular space. The remaining membrane-bound C-terminal fragments C83 and C99 are further processed by the γ-secretase complex leading to the generation of the non-toxic p3 from C83 or of the amyloidogenic Aβ peptide from C99. Aβ is rapidly degraded by several enzymes, for example neprilysin (NEP), insulin-degrading enzyme (IDE), endothelin-converting enzyme (ECE), and angiotensin converting enzyme (ACE). In both processing pathways the APP intracellular domain (AICD) is released into the cytosol. Notch processing: after maturation S1 cleavage of the Notch receptor precursor by a furin-like convertase, Notch is processed similarly to APP. Ligand binding triggers the S2 cleavage by the α-secretase TACE/ADAM17 leading to the release of the Notch extracellular domain into the extracellular space. The remaining membrane-bound fragment Notch extracellular truncation (NEXT) is further processed by the γ-secretase complex resulting in the release of the Notch intracellular domain (NICD) from the membrane.
